Protein: POLG (DNA polymerase gamma, catalytic subunit)
Organism: Homo sapiens
Source: PhosphoSitePlus regulatory sites
Protein type: DNA repair, damage; DNA replication; EC 2.7.7.7; Mitochondrial; Transferase
UniProt: P54098

Modified sites with a known effect (1):
- K1060 ubiquitylation: TESEMFNkLESIATS | domain DNA_pol_A | function: protein degradation; molecular association, regulation; intracellular localization; enzymatic activity, inhibited | protein binding: TOM20 (disrupted) | note: ubiquitylated POLG cannot enter mitochondria | PMID 33657094
